AMP biosynthesis via de novo pathway in Plasmodium falciparum (isolate 3D7)

Class: Purine metabolism

Sub-pathway: AMP from IMP
Step 1 of 2: Adenylosuccinate synthetase, gene Adss, UniProt Q8IDF6, EC 6.3.4.4
  IMP + L-aspartate + GTP = N(6)-(1,2-dicarboxyethyl)-AMP + GDP + phosphate + 2 H(+) [RHEA:15753]
  Cofactors: Mg(2+)
  Location: Cytoplasm
  Evidence for the pathway: by sequence model
